Kinetic measurements of one enzymatic reaction
Bacillus subtilis: inositol 2-dehydrogenase (EC 1.1.1.18), iolG (P26935). Source: Probing the promiscuous active site of myo-inositol dehydrogenase using synthetic substrates, homology modeling, and active site modification (PMID 17539607).
  forward direction; rate law Michaelis-Menten; recombinant; pH 9, 25 °C; Vmax 1.167e-05 ± 1.667e-06 mol s^-1 g^-1, Km(p-Methylbenzyl-myo-inositol) 0.003 ± 0.001 M, concentration(NAD+) 0.0005 M

Reaction: NAD+ + p-Methylbenzyl-myo-inositol <-> Unknown + NADH + H+ (SABIO-RK)